SECISBP2: innate immunity interactions
Curated in InnateDB. Organism: Homo sapiens.

APP physically associates with SECISBP2 (physical association). protein array, PMID 21832049